endoregulin
KEGG ortholog K26468
Symbol: SMIM6, ELN

Pathways
  Calcium signaling pathway (map04020)

Functional classification
  KEGG Orthology (KO) > Brite Hierarchies > Protein families: signaling and cellular processes > Transporters
  Transporters > Other transporters > Pores ion channels

Genes in model organisms
  Homo sapiens (human): ERLN
  Mus musculus (house mouse): Erln
  Rattus norvegicus (rat): Erln

Cross-references
  TC: 1.A.113.5

References
  Anderson DM et al. Widespread control of calcium signaling by a family of SERCA-inhibiting micropeptides. Sci Signal 9:ra119 (2016) doi:10.1126/scisignal.aaj1460
